MNXR111385: R07800

Reaction: 2,3-Dihydroxy-2'-carboxybiphenyl (MNXM5509) = 1-Hydro-1,1a-dihydroxy-9-fluorenone (MNXM730910) + H2O (WATER)
Not balanced or not checked.
Compounds:
- 2,3-Dihydroxy-2'-carboxybiphenyl (MNXM5509; chebi:80406), C13H10O4, charge 0, SMILES O=C(O)C1=C(C2=C(O)C(O)=CC=C2)C=CC=C1
- 1-Hydro-1,1a-dihydroxy-9-fluorenone (MNXM730910; chebi:80405), C13H10O3, charge 0, SMILES O=C1C2=CC=CC=C2C2=CC=C[C@@H](O)[C@]12O
- H2O (WATER; mnx:WATER), H2O, charge 0, SMILES [H]O[H]
EC numbers: 1.3.-.-

The same reaction in each source database:
- KEGG R07800: 1-Hydro-1,1a-dihydroxy-9-fluorenone + H2O <=> 2,3-Dihydroxy-2'-carboxybiphenyl + 2 H+
- ModelSEED rxn07607 (R07800): H2O + 1-Hydro-1,1a-dihydroxy-9-fluorenone = 3 H+ + 2,3-Dihydroxy-2'-carboxybiphenyl
